Pathway: thiamine diphosphate biosynthesis
Organism: Brucella suis biovar 1 (strain 1330)

Class: Cofactor biosynthesis

Member: Thiazole synthase, gene thiG (BR0215), UniProt Q8G2U9, EC 2.8.1.10
  [ThiS sulfur-carrier protein]-C-terminal-Gly-aminoethanethioate + 2-iminoacetate + 1-deoxy-D-xylulose 5-phosphate = [ThiS sulfur-carrier protein]-C-terminal Gly-Gly + 2-[(2R,5Z)-2-carboxy-4-methylthiazol-5(2H)-ylidene]ethyl phosphate + 2 H2O + H(+) [RHEA:26297]
  Location: Cytoplasm
  Evidence for the pathway: by sequence model
